# beta-lactamase class A LEN
KEGG ortholog K18796
Symbol: blaLEN
EC: 3.5.2.6

Pathways:
  beta-Lactam resistance (map01501)

Functional classification:
  KEGG Orthology (KO) > Brite Hierarchies > Protein families: signaling and cellular processes > Antimicrobial resistance genes
  Enzymes > 3. Hydrolases > 3.5  Acting on carbon-nitrogen bonds, other than peptide bonds > 3.5.2  In cyclic amides > 3.5.2.6  beta-lactamase
  Antimicrobial resistance genes > Gene variants > beta-Lactamase genes > Class A [MT]
  Antimicrobial resistance: KEGG signatures [br01600.html] > Signature KOs for antimicrobial resistance

Cross-references:
  COG: COG2367
  GO: 0008800

References:
  Arakawa Y et al. Close evolutionary relationship between the chromosomally encoded beta-lactamase gene of Klebsiella pneumoniae and the TEM beta-lactamase gene mediated by R plasmids. FEBS Lett 207:69-74 (1986) PMID:3533626
